Drug group: Danuglipron
KEGG drug group DG03125

Class
* Antidiabetic agent
* DG02044  Hypoglycemic agent
* DG01493  GLP-1 receptor agonist

Members
* D11910  Danuglipron (USAN)
* D11911  Danuglipron tromethamine (USAN)
